2'-hydroxy 3,6,7,4'-tetramethylquercetagetin (cpd34957) in ModelSEED biochemistry

formula C19H17O9, charge -1, mass 390.346; SMILES COc1ccc(-c2oc3cc(OC)c(OC)c([O-])c3c(=O)c2OC)c(O)c1O; InChIKey JUMXNPKEKATCOD-UHFFFAOYSA-M

MetaCyc CPD-14861

Formed in:
- NADPH + O2 + H+ + 3,6,7,4'-tetramethylquercetagetin => H2O + NADP + 2'-hydroxy 3,6,7,4'-tetramethylquercetagetin (rxn42045)
Consumed in:
- UDP-glucose + 2'-hydroxy 3,6,7,4'-tetramethylquercetagetin => UDP + H+ + 2'-hydroxy 3,6,7,4'-tetramethylquercetagetin 3'-O-beta-D-glucoside (rxn42367)
- S-Adenosyl-L-methionine + 2'-hydroxy 3,6,7,4'-tetramethylquercetagetin <=> S-Adenosyl-homocysteine + H+ + 3,6,7,2',4'-pentamethylquercetagetin (rxn45285)
- S-Adenosyl-L-methionine + 2'-hydroxy 3,6,7,4'-tetramethylquercetagetin <=> S-Adenosyl-homocysteine + H+ + 2'-hydroxy 3,6,7,3',4'-pentamethylquercetagetin (rxn48346)